Organism: Variovorax paradoxus (strain S110)

Sub-pathway: S-adenosyl-L-methionine from L-methionine
Step 1 of 1: S-adenosylmethionine synthase, gene metK (Vapar_1126), UniProt C5CQF1, EC 2.5.1.6
  L-methionine + ATP + H2O = S-adenosyl-L-methionine + phosphate + diphosphate [RHEA:21080]
  Cofactors: Mg(2+), K(+)
  Location: Cytoplasm
  Function: Catalyzes the formation of S-adenosylmethionine (AdoMet) from methionine and ATP. The overall synthetic reaction is composed of two sequential steps, AdoMet formation and the subsequent tripolyphosphate hydrolysis which occurs prior to release of AdoMet from the enzyme.
  Evidence for the pathway: by sequence model

Pathway: S-adenosyl-L-methionine biosynthesis (amino-acid biosynthesis) in Variovorax paradoxus (strain S110).
